Enzyme: Transferred to
EC 3.1.3.98
